MNXR169308: 3,8-divinyl chlorophyllide a reductase

Reaction: 2 oxidized [2Fe-2S]-[ferredoxin] (MNXM1089881) + ADP (MNXM40333) + bacteriochlorophyllide g (MNXM730464) + phosphate (MNXM9) = 2 reduced [2Fe-2S]-[ferredoxin] (MNXM1089882) + 3,8-divinyl chlorophyllide a (MNXM1107682) + ATP (MNXM3) + H2O (WATER)
Not balanced or not checked.
Compounds:
- oxidized [2Fe-2S]-[ferredoxin] (MNXM1089881; rheaG:10000)
- ADP (MNXM40333; chebi:456216), C10H12N5O10P2, charge -3, SMILES NC1=NC=NC2=C1N=CN2[C@@H]1O[C@H](COP(=O)([O-])OP(=O)([O-])[O-])[C@@H](O)[C@H]1O
- bacteriochlorophyllide g (MNXM730464; chebi:90857), C35H32MgN4O5, charge -2, SMILES C=CC1=C(C)C2=CC3=[N+]4C(=C5C6=C(C(=O)[C-]5C(=O)OC)C(C)=C5C=C7/C(=C\C)[C@@H](C)C8=[N+]7[Mg-2]4(N2C1=C8)N56)[C@@H](CCC(=O)[O-])[C@@H]3C
- phosphate (MNXM9; chebi:43474), HO4P, charge -2, SMILES [H]OP(=O)([O-])[O-]
- reduced [2Fe-2S]-[ferredoxin] (MNXM1089882; rheaG:10001)
- 3,8-divinyl chlorophyllide a (MNXM1107682; chebi:83349), C35H30MgN4O5, charge -2, SMILES C=CC1=C(C)C2=CC3=[N+]4C(=C5C6=C(C(=O)[C-]5C(=O)OC)C(C)=C5C=C7C(C=C)=C(C)C8=[N+]7[Mg-2]4(N2C1=C8)N56)[C@@H](CCC(=O)[O-])[C@@H]3C
- ATP (MNXM3; chebi:30616), C10H12N5O13P3, charge -4, SMILES NC1=NC=NC2=C1N=CN2[C@@H]1O[C@H](COP(=O)([O-])OP(=O)([O-])OP(=O)([O-])[O-])[C@@H](O)[C@H]1O
- H2O (WATER; mnx:WATER), H2O, charge 0, SMILES [H]O[H]
EC numbers: 1.3.7.14 (3,8-divinyl chlorophyllide a reductase)

The same reaction in each source database:
- Rhea 48920: bacteriochlorophyllide g + 2 oxidized [2Fe-2S]-[ferredoxin] + ADP + phosphate = 3,8-divinyl chlorophyllide a + 2 reduced [2Fe-2S]-[ferredoxin] + ATP + H2O + H(+)
